Pathway: L-arginine degradation via AST pathway
Organism: Shigella boydii serotype 4 (strain Sb227)

Class: Amino-acid degradation

Sub-pathway: L-glutamate and succinate from L-arginine
Step 1 of 5: Arginine N-succinyltransferase, gene astA (SBO_1343), UniProt Q321N9, EC 2.3.1.109
  succinyl-CoA + L-arginine = N(2)-succinyl-L-arginine + CoA + H(+) [RHEA:15185]
  Evidence for the pathway: by sequence model
Step 2 of 5: N-succinylarginine dihydrolase, gene astB (SBO_1345), UniProt Q321N7, EC 3.5.3.23
  N(2)-succinyl-L-arginine + 2 H2O + 2 H(+) = N(2)-succinyl-L-ornithine + 2 NH4(+) + CO2 [RHEA:19533]
  Function: Catalyzes the hydrolysis of N(2)-succinylarginine into N(2)-succinylornithine, ammonia and CO(2).
  Evidence for the pathway: by sequence model
Step 3 of 5: Succinylornithine transaminase, gene astC (SBO_1342), UniProt Q321P0, EC 2.6.1.81
  N(2)-succinyl-L-ornithine + 2-oxoglutarate = N-succinyl-L-glutamate 5-semialdehyde + L-glutamate [RHEA:16953]
  Cofactors: pyridoxal 5'-phosphate
  Evidence for the pathway: by sequence model
Step 4 of 5: N-succinylglutamate 5-semialdehyde dehydrogenase, gene astD (SBO_1344), UniProt Q321N8, EC 1.2.1.71
  N-succinyl-L-glutamate 5-semialdehyde + NAD(+) + H2O = N-succinyl-L-glutamate + NADH + 2 H(+) [RHEA:10812]
  Function: Catalyzes the NAD-dependent reduction of succinylglutamate semialdehyde into succinylglutamate.
  Evidence for the pathway: by sequence model
Step 5 of 5: Succinylglutamate desuccinylase, gene astE (SBO_1346), UniProt Q321N6, EC 3.5.1.96
  N-succinyl-L-glutamate + H2O = L-glutamate + succinate [RHEA:15169]
  Cofactors: Zn(2+)
  Function: Transforms N(2)-succinylglutamate into succinate and glutamate.
  Evidence for the pathway: by sequence model
